sphingoid base(1+) (Homo sapiens): relations recorded in HumanCyc
Pathway Commons derived these pairs by rule from the database's reactions. Any PMIDs belong to those reactions, and may not test the pair.

sphingoid base(1+) is produced from ceramide.
sphingoid base(1+) reacts with ultra-long-chain fatty acyl-CoA(4-).